EC 1.13.11.59: torulene dioxygenase (BRENDA)
Synonyms: Cao-2, Cao2, CarT
MetaCyc pathways: neurosporaxanthin biosynthesis

Protein:
- Neurospora crassa, Wolfiporia cocos, Wolfiporia cocos 5.78 [Estrada 2008, Saelices 2007, Zeng 2019]
- carT (A1KQY3); Fusarium fujikuroi [Prado-Cabrero 2007]

Substrates and products:
- cleavage at the third double bond from the uncycled tail of substrate. No substrate: bicyclic carotenes; Fusarium fujikuroi [Prado-Cabrero 2007]
- no substrate: beta-carotene; Neurospora crassa [Saelices 2007]
- 3,4-didehydrolycopene + O2 -> apo-4'-lycopenal + 3-methylbut-2-enal (Cao2 accepts both cyclic and acyclic carotenals); Neurospora crassa [Estrada 2008]
- beta-apo-10'-carotenal + O2 -> retinal + 3-methylbut-2-enal (product: i.e. beta-apo-15'-carotenal); Fusarium fujikuroi [Prado-Cabrero 2007]
- beta-apo-8'-carotenal + O2 -> beta-apo-14'-carotenal + 3-methylbut-2-enal; Fusarium fujikuroi [Prado-Cabrero 2007]
- beta-apo-8'-lycopenal + O2 -> crocetindial + ? (product: main product. Substrate contains both a non-oxygenated tail and an aldehyde end group, reaction leads mainly to the dialdehyde); Fusarium fujikuroi [Prado-Cabrero 2007]
- torulene + O2 -> beta-apo-4'-carotenal + 3-methylbut-2-enal (product: efficient cleavage in vitro); Fusarium fujikuroi [Prado-Cabrero 2007]
- torulene + O2 -> beta-apo-4'-carotenal + 3-methylbut-2-enal (product: reaction is almost quantitative); Neurospora crassa [Saelices 2007]

Function:
- physiological function (disruption of cao-2 leads to changes in the carotenoid content, as indicated by the reddish color of several transformants. Mutants accumulate a high proportion of neutral carotenoids including a high content of torulene); Neurospora crassa [Saelices 2007]
- physiological function (enzyme is involved in the biosynthetic pathway to neurosporaxanthin. First step is the cleavage of 3,4-didehydrolycopene into apo-4'-lycopenal by Cao2, which is then oxidized by YLO-1 to yield apo-4'-lycopenoic acid, the last intermediate in the pathway. The final step is then catalyzed by the cyclase activity of AL-2); Neurospora crassa [Estrada 2008]

Expression:
- Cao-2 exhibits the same transcriptional pattern as Al-2, which encodes the phytoene synthase/beta-cyclase. The mRNA levels for both genes are very low in vegetative mycelia grown in the dark, and increase markedly upon illumination. Illumination does not lead to any detectable increase of the Cao-2 and Al-2 mRNA amounts in wc-1 or wc-2 mutants, confirming that Cao-2 photoinduction is mediated by the WC-1/WC-2 photoreceptor system; Neurospora crassa [Saelices 2007]
- mRNA accumulates following light exposure to reach a maximum approximately 1 h after illumination onset; Fusarium fujikuroi [Prado-Cabrero 2007]

Source tissue:
- mycelium; Wolfiporia cocos [Zeng 2019]
- sclerotium; Wolfiporia cocos [Zeng 2019]

Variants:
- expression in 3,4-didehydrolycopene accumulating Escherichia coli leads to apo-4'-lycopenal; Neurospora crassa [Estrada 2008]
- expression of carT in lycopene-accumulating Escherichia coli cells results in the formation of minor amounts of apocarotenoids, but no enzymatic activity is observed in beta-carotene-accumulating cells; Fusarium fujikuroi [Prado-Cabrero 2007]
- G71D (mutant strain accumulates torulene and is not able to produce neurosporaxanthin); Fusarium fujikuroi [Prado-Cabrero 2007]

Cloning:
- expression as GST fusion protein; Neurospora crassa [Saelices 2007]
- expression in Escherichia coli; Neurospora crassa [Estrada 2008]

Names used:
- Cao-2; Neurospora crassa [Saelices 2007]
- Cao2; Neurospora crassa, Wolfiporia cocos [Estrada 2008, Zeng 2019]
- carotenoid oxygenase; Wolfiporia cocos [Zeng 2019]
- CarT; Fusarium fujikuroi [Prado-Cabrero 2007]

References:
[Prado-Cabrero 2007] Prado-Cabrero, A.; Estrada, A.F.; Al-Babill, S.; Avalos, J. Identification and biochemical characterization of a novel carotenoid oxygenase: elucidation of the cleavage step in the Fusarium carotenoid pathway (2007), Mol. Microbiol., 64, 448-460.
[Estrada 2008] Estrada, A.F.; Maier, D.; Scherzinger, D.; Avalos, J.; Al-Babili, S. Novel apocarotenoid intermediates in Neurospora crassa mutants imply a new biosynthetic reaction sequence leading to neurosporaxanthin formation (2008), Fungal Genet. Biol., 45, 1497-1505.
[Saelices 2007] Saelices, L.; Youssar, L.; Holdermann, I.; Al-Babili, S.; Avalos, J. Identification of the gene responsible for torulene cleavage in the Neurospora carotenoid pathway (2007), Mol. Genet. Genomics, 278, 527-537.
[Zeng 2019] Zeng, G.; Li, Z.; Zhao, Z. Comparative analysis of the characteristics of triterpenoid transcriptome from different strains of Wolfiporia cocos (2019), Int. J. Mol. Sci., 20, 3703 .